MNXR167622: reaction in the MetaNetX namespace

Reaction: (21Z,24Z,27Z,30Z)-hexatriacontatetraenoyl-CoA + NADP(+) = (2E,21Z,24Z,27Z,30Z)-hexatriacontapentaenoyl-CoA + H(+) + NADPH
Mass and charge balanced.
Compounds:
- (21Z,24Z,27Z,30Z)-hexatriacontatetraenoyl-CoA (MNXM145951; chebi:74293), C57H94N7O17P3S, charge -4, SMILES CCCCC/C=C\C/C=C\C/C=C\C/C=C\CCCCCCCCCCCCCCCCCCCC(=O)SCCNC(=O)CCNC(=O)[C@H](O)C(C)(C)COP(=O)([O-])OP(=O)([O-])OC[C@H]1O[C@@H](N2C=NC3=C2N=CN=C3N)[C@H](O)[C@@H]1OP(=O)([O-])[O-]
- NADP(+) (MNXM5; chebi:58349), C21H25N7O17P3, charge -3, SMILES NC(=O)C1=CC=C[N+]([C@@H]2O[C@H](COP(=O)([O-])OP(=O)([O-])OC[C@H]3O[C@@H](N4C=NC5=C4N=CN=C5N)[C@H](OP(=O)([O-])[O-])[C@@H]3O)[C@@H](O)[C@H]2O)=C1
- (2E,21Z,24Z,27Z,30Z)-hexatriacontapentaenoyl-CoA (MNXM145982; chebi:76438), C57H92N7O17P3S, charge -4, SMILES CCCCC/C=C\C/C=C\C/C=C\C/C=C\CCCCCCCCCCCCCCCCC/C=C/C(=O)SCCNC(=O)CCNC(=O)[C@H](O)C(C)(C)COP(=O)([O-])OP(=O)([O-])OC[C@H]1O[C@@H](N2C=NC3=C2N=CN=C3N)[C@H](O)[C@@H]1OP(=O)([O-])[O-]
- H(+) (MNXM1; mnx:PROTON), H, charge 1, SMILES [H+]
- NADPH (MNXM738702; chebi:57783), C21H26N7O17P3, charge -4, SMILES NC(=O)C1=CN([C@@H]2O[C@H](COP(=O)([O-])OP(=O)([O-])OC[C@H]3O[C@@H](N4C=NC5=C4N=CN=C5N)[C@H](OP(=O)([O-])[O-])[C@@H]3O)[C@@H](O)[C@H]2O)C=CC1

The same reaction in each source database:
- Rhea 39415: (2E,21Z,24Z,27Z,30Z)-hexatriacontapentaenoyl-CoA + NADPH + H(+) = (21Z,24Z,27Z,30Z)-hexatriacontatetraenoyl-CoA + NADP(+)
